Increase, perilipin-2 leads to Increase, Fat mass
Key event relationship 3552, AOP-Wiki
Upstream event: Increase, perilipin-2
Downstream event: Increase, Fat mass

Part of:
- Mineralocorticoid Receptor Activation Leading to Increased Body Mass Index (AOP 580)